Text mining of the figure suggests these Mus musculus genes: H20, Th, ac

Caption: Neuroprotective action of melatonin on HE brain. In the brain, melatonin is synthesized and released from pinealocytes of the pineal gland. Melatonin binds to its receptors and activates various physiological functions such as 1. In astrocytes: Melatonin detoxifies the excess ammonia by activating the Arginase I and II enzyme that prevents glutamine synthesis and glutamate accumulation in extracellular fluid. Furthermore, melatonin prevents neuroinflammation and astrocyte swelling by decreasing the Ca2+ influx and inhibiting water channel activation. 2. In a neuron, melatonin inhibits the cAMP/cGMP/PKA/Ry.R/Ca.V/GSK/PP-2A signaling pathway leading to the decreased oxidative stress level, inhibits the microglial activation, and reduces the inhibitory neurotransmitter synthesis and release. Moreover, melatonin regulates glucose metabolism by acting on insulin/GLUT receptors, facilitating synaptic plasticity, LTP, cognition by increasing the synaptic density proteins expression, and increasing the excitatory neurotransmitter release.
Paper: Hepatic Encephalopathy and Melatonin. Archana Arjunan, et al. Antioxidants (Basel). 2022 May;11(5):837. PMC9137547, F2
Pathway figure: Hepatic Encephalopathy and Melatonin
